# Cherry bark extract and codeine phosphate hydrate
KEGG drug D04336
Also called: Brocin codeine (TN)

Properties:
* Component: Cherry bark extract, Codeine phosphate

Efficacy:
* Antitussive, Expectorant

Classification:
* Anatomical Therapeutic Chemical (ATC) classification > R RESPIRATORY SYSTEM > R05 COUGH AND COLD PREPARATIONS > R05F COUGH SUPPRESSANTS AND EXPECTORANTS, COMBINATIONS > R05FA Opium derivatives and expectorants > R05FA01 Opium derivatives and mucolytics

Comment:
* ATC code: R05FA01

Cross-references:
* PubChem: 17398059
